RHEA:16569: procollagen-lysine 5-dioxygenase

Enzyme classification: EC 1.14.11.4, procollagen-lysine 5-dioxygenase
Equation: L-lysyl-[collagen] + 2-oxoglutarate + O2 = (5R)-5-hydroxy-L-lysyl-[collagen] + succinate + CO2
Participants:
- L-lysyl-[collagen]: GENERIC:12751; reactive part L-lysine residue (CHEBI:29969)
- 2-oxoglutarate [2-oxoglutarate(2−)]: CHEBI:16810; formula C5H4O5, charge -2; SMILES O=C([O-])CCC(=O)C(=O)[O-]
- O2 [dioxygen]: CHEBI:15379; formula O2, charge 0; SMILES O=O
- (5R)-5-hydroxy-L-lysyl-[collagen]: GENERIC:12752; reactive part (5R)-5-hydroxy-L-lysine residue (CHEBI:133442)
- succinate [succinate(2−)]: CHEBI:30031; formula C4H4O4, charge -2; SMILES O=C([O-])CCC(=O)[O-]
- CO2 [carbon dioxide]: CHEBI:16526; formula CO2, charge 0; SMILES O=C=O
Reaction SMILES (left to right): *N[C@@H](CCCC[NH3+])C(*)=O.O=C([O-])CCC(=O)C(=O)[O-].O=O>>*N[C@@H](CC[C@@H](O)C[NH3+])C(*)=O.O=C([O-])CCC(=O)[O-].O=C=O
Status: approved, chemically balanced.
Gene Ontology function: GO:0008475 procollagen-lysine 5-dioxygenase activity
Cross-references: MetaCyc PROCOLLAGEN-LYSINE-5-DIOXYGENASE-RXN; KEGG R03376

Enzymes curated in Swiss-Prot (16 proteins, 9 organisms):
- Gallus gallus (Chicken): PLOD1, Procollagen-lysine,2-oxoglutarate 5-dioxygenase 1 (P24802; experimental; PMID:6766066, PMID:6779811)
- Homo sapiens (Human): PLOD2, Procollagen-lysine,2-oxoglutarate 5-dioxygenase 2 (O00469; by similarity); PLOD3, Multifunctional procollagen lysine hydroxylase and glycosyltransferase LH3 (O60568; experimental; PMID:10934207, PMID:11956192, PMID:12475640, PMID:18298658, PMID:18834968, PMID:30089812, PMID:9582318, PMID:9724729); PLOD1, Procollagen-lysine,2-oxoglutarate 5-dioxygenase 1 (Q02809; experimental; PMID:10686424, PMID:15854030, PMID:8621606)
- Mus musculus (Mouse): Plod2, Procollagen-lysine,2-oxoglutarate 5-dioxygenase 2 (Q9R0B9; by similarity); Plod3, Multifunctional procollagen lysine hydroxylase and glycosyltransferase LH3 (Q9R0E1; experimental; PMID:16447251, PMID:16467571); Plod1, Procollagen-lysine,2-oxoglutarate 5-dioxygenase 1 (Q9R0E2; by similarity)
- Rattus norvegicus (Rat): Plod3, Multifunctional procollagen lysine hydroxylase and glycosyltransferase LH3 (Q5U367; experimental; PMID:12878181); Plod1, Procollagen-lysine,2-oxoglutarate 5-dioxygenase 1 (Q63321; experimental; PMID:7578263); Plod2, Procollagen-lysine,2-oxoglutarate 5-dioxygenase 2 (Q811A3; by similarity)
- Acanthamoeba polyphaga mimivirus (APMV): MIMI_L230, Procollagen lysyl hydroxylase and glycosyltransferase (Q5UQC3)
- Bos taurus (Bovine): PLOD1, Procollagen-lysine,2-oxoglutarate 5-dioxygenase 1 (O77588; by similarity)
- Caenorhabditis elegans: let-268, Multifunctional procollagen lysine hydroxylase and glycosyltransferase (Q20679; by similarity)
- Drosophila melanogaster (Fruit fly): Plod, Procollagen-lysine,2-oxoglutarate 5-dioxygenase (Q9VTH0; by similarity)
- Pongo abelii (Sumatran orangutan) (Pongo pygmaeus abelii): PLOD3, Multifunctional procollagen lysine hydroxylase and glycosyltransferase LH3 (Q5R6K5; by similarity); PLOD1, Procollagen-lysine,2-oxoglutarate 5-dioxygenase 1 (Q5R9N3; by similarity)

Literature: PMID:6033801, PMID:6766066, PMID:11071784, PMID:5244754, PMID:6779811, PMID:22045808
